MNXR152331: UDPglucose:flavanone 7-O-beta-D-glucosyltransferase

Reaction: UDP + (2S)-naringenin 7-O-beta-D-glucoside + H(+) = UDP-alpha-D-glucose + (2S)-naringenin
Mass and charge balanced.
Compounds:
- UDP (MNXM1102128; chebi:58223), C9H11N2O12P2, charge -3, SMILES O=C1C=CN([C@@H]2O[C@H](COP(=O)([O-])OP(=O)([O-])[O-])[C@@H](O)[C@H]2O)C(=O)N1
- (2S)-naringenin 7-O-beta-D-glucoside (MNXM1108310; chebi:28327), C21H22O10, charge 0, SMILES O=C1C[C@@H](C2=CC=C(O)C=C2)OC2=C1C(O)=CC(O[C@@H]1O[C@H](CO)[C@@H](O)[C@H](O)[C@H]1O)=C2
- H(+) (MNXM1; mnx:PROTON), H, charge 1, SMILES [H+]
- UDP-alpha-D-glucose (MNXM1364019; chebi:58885), C15H22N2O17P2, charge -2, SMILES O=C1C=CN([C@@H]2O[C@H](COP(=O)([O-])OP(=O)([O-])O[C@H]3O[C@H](CO)[C@@H](O)[C@H](O)[C@H]3O)[C@@H](O)[C@H]2O)C(=O)N1
- (2S)-naringenin (MNXM738152; chebi:17846), C15H12O5, charge 0, SMILES O=C1C[C@@H](C2=CC=C(O)C=C2)OC2=CC(O)=CC(O)=C12
EC numbers: 2.4.1.185 (flavanone 7-O-beta-glucosyltransferase)

The same reaction in each source database:
- KEGG R02897 (UDPglucose:flavanone 7-O-beta-D-glucosyltransferase): UDP-glucose + Naringenin <=> UDP + Naringenin 7-O-beta-D-glucoside
- MetaCyc RXN-5381: UDP-alpha-D-glucose + (2S)-naringenin => UDP + prunin + H+
- Rhea 65152: (2S)-naringenin + UDP-alpha-D-glucose = (2S)-naringenin 7-O-beta-D-glucoside + UDP + H(+)
- ModelSEED rxn02074 (UDPglucose:flavanone 7-O-beta-D-glucosyltransferase; R02897): UDP-glucose + Naringenin = UDP + Prunin
- ModelSEED rxn24069 (RXN-5381.c): Naringenin + UDP-GLUCOSE = UDP + Prunin
